RHEA:80783: (R)-epichlorohydrin + H2O = (R)-3-chloro-1,2-propanediol

Participants:
- (R)-epichlorohydrin: CHEBI:18662; formula C3H5ClO, charge 0; SMILES ClC[C@H]1CO1
- H2O [water]: CHEBI:15377; formula H2O, charge 0; SMILES O
- (R)-3-chloro-1,2-propanediol: CHEBI:18663; formula C3H7ClO2, charge 0; SMILES OC[C@@H](O)CCl
Reaction SMILES (left to right): [H][C@]1(CCl)CO1.[H]O[H]>>OC[C@@H](O)CCl
Status: approved, chemically balanced.
Gene Ontology function: GO:0004301 epoxide hydrolase activity
Specific form of: an epoxide + H2O = an ethanediol (RHEA:19037)

Enzymes curated in Swiss-Prot (1 proteins, 1 organisms):
- Bosea sp. (strain PAMC 26642): AXW83_17570, Epoxide hydrolase (A0A126P745; experimental; PMID:38423431)

Literature: PMID:38423431
